AT3G45880, 2-oxoglutarate (2OG) and Fe(II)-dependent oxygenase superfamily protein (Arabidopsis thaliana)

Lipid-related gene in the LIPID MAPS Proteome Database (LMP009674). Gene ID 823731. UniProt Q0WVR4.

Similarity: Contains JmjC domain.
Similarity: Contains JmjC domain. {ECO:0000256 SAAS:SAAS00096745}.
Domains: JmjC domain